# CCR4
Class: G protein-coupled receptor
Family: Chemokine receptors
Genes: human CCR4; mouse Ccr4; rat Ccr4

Ligands:
Endogenous: CCL17 [CCL17] (agonist, full agonist, selective; pIC50 8.7; human; PMID 9430724)
Endogenous: CCL22 [CCL22] (agonist, full agonist, selective; pIC50 9.2; human; PMID 9430724)
Approved drug: mogamulizumab (antibody, inhibition, selective; human; PMID 21154168)
[125I]CCL17 (human) (agonist, full agonist; human)
[125I]CCL27 (human) (agonist; human)
vMIP-III (agonist, non-selective; human)
AZD1678 (antagonist; pIC50 9.0; mouse; PMID 28947948)
AZD1678 (antagonist; pIC50 9.0; rat; PMID 28947948)
AZD1678 (antagonist; pIC50 8.5; dog; PMID 28947948)
AZD1678 (antagonist; pIC50 8.6; human; PMID 28947948)
AZD2098 (antagonist; pIC50 7.8; human; PMID 28947948)
AZD2098 (antagonist; pIC50 8.0; mouse; PMID 28947948)
AZD2098 (antagonist; pIC50 7.6; dog; PMID 28947948)
AZD2098 (antagonist; pIC50 8.0; rat; PMID 28947948)
FLX475 (antagonist; pIC50 7.0; human)
GSK2239633A (antagonist, selective; pIC50 7.8; human; PMID 23409871)
compound 31 [PMID: 31259550] (antagonist; pIC50 7.4; human; PMID 31259550)
compound 8ic [PMID: 19081254] (antagonist, selective; pIC50 7.7; human; PMID 19081254)
zelnecirnon (antagonist; pIC50 7.0; human)